Curated chemical-gene interactions, Comparative Toxicogenomics Database (part 1 of 18)
Organism: Homo sapiens

The compound affects the methylation of promoter:
- AADACL3, AANAT, AARD, AARS1, AARSD1, LMTK1, ABCA8, ABCA9, ABCB7, ABCC11, ABCC8, ABCF1, ABCG1, ABCG4, ABHD1, ABHD3, ABHD8, ABLIM3, AOC1, ABTB3, ACACB, ACADL, ACADM, ACAN, ACAP1, ACAP2, ACAT2, ACCS, ACE2, ACIN1, ACKR5, ACOT13, ACOT2, ACOT9, ACOX2, ACOXL, ACP5, ACR, ACRBP, ACSBG1, ACSL4, ACSL5, ACSL6, ACSM3, ACSM4, ACSM5, ACTB, ACTG2, ACTN2, ACTR3B, ACTR3C, ACTR8, ACVR2A, ADAM15, ADAM2, ADAM28, ADAM3A, ADAM7, ADAMTS12, ADAMTS15, ADAMTS16, ADAMTS18, ADAMTS19, ADAMTS2, ADAMTS20, ADAMTS3, ADAMTS8, ADAMTSL2, ADAP1, ADAR, ADARB1, ADCK2, ADCY1, ADCY3, ADCY8, ADCYAP1R1, ADGB, ADGRA1, ADGRB3, ADGRD1, ADGRE1, ADGRE2, ADGRE5, ADGRF4, ADGRG2, ADGRG3, ADGRG5, ADH1A, ADH1C, ADIG, ADIPOR2, ADIRF, ADM2, ADORA2A, ADPRH, ADPRHL1, ADRA1A, ADRA1D, ADRB3, ADSS1, AEN, AFAP1L1, AFAP1L2, AFDN, AFF1, AFF2, AFF3, AFG1L, AGAP11, AGAP2, AGAP2-AS1, AGBL1, AGBL4, AGER, AGFG2, AGK, AGPAT2, AGRN, AGXT, AHCYL1, AHNAK2, AHSP, AIF1, AIFM1, AIG1, AIM2, AIPL1, AIRE, AJAP1, AKAIN1, AKAP12, AKAP14, AKAP6, AKAP8L, AKR1A1, AKR1C2, AKR1D1, AKR1E2, AKR7A3, AKR7L, AKT1S1, AKTIP, ALDH1L2, ALDH3B1, ALDH3B2, ALDH5A1, ALDH8A1, ALKBH7, ALOX15, ALPK2 (PMID 27901495)
- ALS2CL, ALX1, ALX4, AMELY, AMER1, AMER3, AMIGO3, AMN1, AMOT, AMPD1, AMPD3, AMZ2P1, ANGEL1, ANGPT1, ANGPTL4, ANGPTL5, ANK1, ANK2, ANKK1, ANKLE1, ANKRD20A11P, ANKRD26, ANKRD26P1, ANKRD26P3, ANKRD31, ANKRD37, ANKRD40CL, ANKRD44, ANKRD53, ANKRD55, ANKRD65, ANKRD66, ANKRD7, ANKS4B, ANO1, ANO5, ANO8, ANPEP, ANXA9, AOC4P, AOX2P, AP1S1, AP3B2, AP3D1, AP3S2, APBA2, APBB3, APC, APCDD1, APCDD1L, APCS, APEX2, APLN, APLNR, APOA1, APOA2, APOA4, APOBEC1, APOBEC3H, APOBEC4, APOC1P1, APOC2, APOC3, APOC4, APOH, APOL3, APOL6, APOM, APOOL, APOOP5, AQP1, AQP2, AQP4, AQP6, AR, ARAF, ARC, AREG, ARFRP1, ARHGAP10, ARHGAP20, ARHGAP23, ARHGAP27, ARHGAP28, ARHGAP29, ARHGAP36, ARHGAP4, ARHGAP44, ARHGAP6, ARHGDIB, ARHGEF1, ARHGEF19, ARHGEF26, ARHGEF38, ARHGEF6, ARHGEF7, ARHGEF9, ARID5A, ARL13B, ARL14EP, ARL16, ARL5C, ARL6IP1, ARMCX1, ARMCX2, ARMCX3, ARMCX4, ARMCX5, ARMH3, ARNT2, ARPIN, ARRDC5, ARSF, ART1, ARTN, ARX, AS3MT, ASAH1, ASAH2, ASAH2B, ASB10, ASB16, ASB18, ASB4, ASB9, ASCL2, ASCL4, ASGR1, ASIC2, ASIC3, ASL, ASNS, ASPDH, ASRGL1, ASTN2, ASZ1, ATAD5, ATAT1, ATCAY, ATE1, ATF6B, ATF7, ATG4A, ATG4C, ATM, ATOH8, ATP10A, ATP13A5, ATP1A1-AS1, ATP2B3 (PMID 27901495)
- ATP2B4, ATP4B, ATP5PD, ATP6AP1, ATP6AP2, ATP6V0D2, ATP6V0E2, ATP6V1B2, ATP6V1C1, ATP7A, ATP8B2, ATP8B4, ATP9A, ATRX, ATXN7L2, AURKB, AVEN, AVPR1B, AVPR2, AXDND1, AXIN2, AZGP1, AZIN1, B3GAT1, B3GAT2, B3GNT3, B3GNT9, B4GALNT4, BAALC-AS2, BABAM1, BAIAP2-DT, BANF2, BARD1, DDX39B, BATF, BAX, BBS1, BBS10, BBS2, BBS4, BCAP29, BCAP31, BCAS1, BCAS4, BCAT1, BCKDK, BCL2L11, BCL2L14, BCL7A, BCL9, BCOR, BCR, BDH1, BDKRB1, BDKRB2, BDNF, BEND4, BEND6, BEND7, BEST3, BEST4, BEX2, BEX4, BEX5, BFSP1, BGN, BHLHA9, BHLHE22, BHLHE23, BICDL2, BICRA, BIN3, BIRC7, BLCAP, BLTP3A, BMAL2, BMERB1, BMP10, BMP15, BMP3, BMP7, BMP8B, BMPR2, BNIP2, BNIP3, BNIP5, BPESC1, BPGM, BPIFB1, BPIFB2, BPIFB3, BRAF, BRCA1, BRCA2, BRCC3, BRD3OS, BRD4, BRICD5, BRINP3, BRPF1, BRS3, BRSK2, BRWD3, BSCL2, BSND, BST1, BTBD16, BTBD17, BTBD18, BTG4, BTK, BTN3A1, BTN3A2, BTNL2, BTNL8, BTRC, BUB3, BUD31, C10orf53, C10orf55, C10orf62, C10orf67, C10orf71, C10orf90, C10orf95, C11orf40, C11orf86, C12orf42, C12orf43, C12orf56, C12orf75, C14orf180, CLMB, C16orf86, FIMP1, C16orf96, C19orf38, C19orf44, C1GALT1C1, C1orf122, C1orf141, C1orf146, C1orf159, C1orf21, C1orf210, C1orf52, C1orf53, C1QA, C1QB, C1QBP (PMID 27901495)
- C1QL1, C1QL2, C1QTNF4, C1QTNF9, C1S, C2, C20orf141, C20orf203, C22orf31, C22orf39, C2CD4D-AS1, C2orf15, C2orf66, C2orf69, DEMA1, FAM194C, C3orf52, C3P1, C4BPA, C4BPB, C4orf51, C5AR1, C5AR2, C5orf24, C6orf136, C6orf58, C8orf74, CA10, CA12, CA14, CA3, CA4, CA5A, CA5B, CA9, CABCOCO1, CABLES1, CABP1, CABP2, CABP5, CABS1, CABYR, CACNA1D, CACNA1E, CACNA1H, CACNA1I, CACNA2D1, CACNA2D4, CACNB4, CACNG1, CACNG5, CACNG6, CACNG7, CADM1, CADM3, CADPS, CALCA, CALCOCO1, CALCOCO2, CALCR, CALHM1, CALHM2, CALM1, CALM3, CAMK1D, CAMK1G, CAMKK1, CAMKV, CAMP, CAND2, CANX, CAPN6, CAPN8, CAPS, CAPSL, CARD14, CARD16, CARD19, CARMIL1, CARMN, CARTPT, CASK, CASP10, CASP14, CASP4, CASP5, CASP6, CASP7, CASQ1, CASR, CAST, CATSPERT, CBFA2T3, CBFB, CBLIF, CBLL2, CBLN2, CBX4, CC2D1B, CCAR2, CCBE1, CCDC149, CCDC152, CCDC160, CCDC169, CCDC17, CCDC175, CCDC25, CCDC27, CCDC42, CCDC43, WASHC3, CCDC60, CCDC63, CCDC66, CCDC71, CCDC71L, CCDC74A, CCDC86, CCDC9, CCER1, CCK, CCKAR, CCL11, CCL15, CCL16, CCL17, CCL2, CCL22, CCL23, CCL24, CCL25, CCL27, CCL28, CCL4, CCL5, CCNA1, CCND2, CCNH, CCNI2, CCNL1, CCNP, CCNQ, CCNQP1, CCNT1, CCR6, CCSER1, CCT8L2, CD22, CD24 (PMID 27901495)
- CD27, CD300LD, CD300LG, CD3G, CD40LG, CD47, CD5, CD5L, CD70, CD74, CD79A, CD81, CD84, CD8A, CD8B, CD9, CD93, CD99L2, CDA, CDAN1, CDC25B, CDC42BPA, CDC42BPG, CDC42EP2, CDC7, CDCP1, CDH12, CDH16, CDH18, CDH19, CDH6, CDH8, CDH9, CDHR2, CDHR3, CDK10, CDK14, CDK2, CDK2AP1, CDK2AP2, CDK5RAP1, CDK5RAP3, CDKL5, CDKN1A, CDKN1B, CDKN1C, CDKN2C, CDO1, CDR2L, CDX4, CEACAM20, CEACAM5, CEACAM7, ADA2, CECR2, TMEM121B, CELF2, CELF3, CELF4, CELSR2, CENPN, CENPQ, CENPS-CORT, CEP104, CEP135, CEP20, CER1, CERCAM, CERS3, CES3, CETN1, CFAP100, CFAP107, CFAP126, CFAP144, CFAP161, CFAP251, CFAP299, CFAP46, CFAP47, CFAP53, CFAP74, CFAP90, CFAP92, CFC1B, CFHR1, CFHR2, CFHR5, CFP, CFTR, CGA, CGB8, CH25H, CHAT, CHCHD6, CHD1L, CHEK1, CHFR, CHGA, CHI3L2, CHIA, CHIAP2, CHID1, CHIT1, CHMP1B, CHMP2A, CHMP7, CHN1, CHN2, CHODL, CHP2, CHRDL1, CHRM1, CHRM2, CHRM4, CHRNA2, CHRNA3, CHRNA6, CHRNA9, CHRNB1, CHRNB2, CHRNB4, CHRND, CHRNE, CHST1, CHST4, CHST7, CHST8, CHST9, CHSY3, CHURC1, CIART, CIB3, CIB4, CIITA, CIMAP1D, CIMIP2B, CIMIP4, CIMIP7, CISD3, CITED1, CITED4, CIZ1, CKM, CKMT1A, CLASP2, CLC, CLCA1, CLCC1, CLCN4 (PMID 27901495)
- CLCN5, CLDN14, CLDN18, CLDN2, CLDN6, CLDN8, CLEC10A, CLEC16A, CLEC17A, CLEC2A, CLEC2B, CLEC3A, CLEC4A, CLEC4E, CLEC4G, CLEC4GP1, CLIC6, CLIP2, CLIP4, CLK3, CLMN, CLP1, CLPSL1, CLPTM1L, CLRN1, CLRN3, CLSTN1, CLU, IFT38, CLUH, CLUHP3, CLVS1, CLXN, CMA1, CMIP, CMKLR1, CMTM4, CMTM5, CNDP2, CNFN, CNGA3, CNGB1, CNGB3, CNIH4, CNKSR2, CNN1, BLOC1S4, CNOT11, CNPY3, CNST, CNTN2, CNTN4, CNTN5, CNTNAP5, CNTROB, COCH, COG5, COL11A1, COL13A1, COL15A1, COL18A1, COL19A1, COL20A1, COL21A1, COL22A1, COL23A1, COL25A1, COL26A1, COL2A1, COL4A5, COL5A2, COL6A1, COL6A2, COL9A3, COLEC11, COLEC12, COMMD3, COMMD7, COMP, COPS4, COPS7B, CORO2B, CORO7, COX10, COX17, COX4I2, COX6A2, COX6C, COX7A2, COX7C, CPD, CPEB1, CPLANE2, CPLX2, CPM, CPN1, CPNE6, CPNE7, CPO, CPOX, CPT1A, CPT1B, CPVL, CPXM2, CR1L, CR2, CRABP1, CRACD, CRB1, CRB3, CRCT1, CREB3L1, CREB3L3, CREBBP, CREBZF, CRH, CRHR1, CRIP1, CRIP2, CRIPTO3, CRISP2, CROCC, CRP, CRYAA, CRYBA2, CRYBA4, CRYGD, CSDE1, CSF1R, CSF2, CSF3, CSF3R, CSGALNACT1, CSHL1, CSPG5, CSRNP1, CSRNP3, CST11, CST4, CST6, CSTF2, CSTF3, CSTL1, CSTPP1, CT62, CTAG2, CTAGE1, CTAGE10P, CTBP1-DT, CTBP2 (PMID 27901495)
- CTF1, CTHRC1, CTIF, CTNNA2, CTNNA3, CTNNBL1, CTNND1, CTPS1, CTRC, CUL1, CUTA, CXCL12, CXCL17, CXCR1, CXCR2, CXCR5, ACKR3, CXorf58, CYB561D1, CYB5B, CYB5R3, CYB5R4, CYBA, CYFIP2, CYP11A1, CYP11B2, CYP17A1, CYP19A1, CYP1A1, CYP26A1, CYP27C1, CYP2C18, CYP2D6, CYP2E1, CYP2W1, CYP3A43, CYP4B1, CYP4F8, CYP7B1, CYSTM1, CYTIP, CYTL1, DAAM2, DACH2, DACT2, DAGLA, DAO, DAW1, DAXX, DBF4B, DBN1, DBNDD1, DBNDD2, DBNL, DBX2, DCAF12L2, DCANP1, DCC, DCHS2, DCPS, DCT, DCTN1, DDAH1, DDAH2, DDC, DDIT4L, DDR1, DDX19B, INTS6L, DDX39A, DDX3Y, DDX47, DDX53, DDX56, DECR2, DEF6, DEFA10P, DEFA3, DEFA5, DEFB104B, DEFB119, DEFB121, DEFB122, DEFB124, DEFB126, DEFB129, DEFB132, DEFB133, DEFB134, DEGS1, DENND1A, DENND1C, DEPDC7, DERA, DERL1, DET1, GSDME, DGAT1, DGAT2L6, DGKA, DGKG, DGKI, DGKZ, DGUOK, DHCR24, DHDDS, DHRS7, DHRS7C, DHRS9, DHX16, DIAPH2, DIO3OS, DIPK2B, DIRAS3, DIS3L, DIXDC1, DKK3, DLAT, DLG2, DLG3, DLGAP2, DLGAP4, DLK1, DLX1, DLX5, DMAP1, DMD, DMKN, DMPK, DMRT3, DNAAF6, DNAAF9, DNAH14, DNAH6, DNAH9, DNAI2, DNAJA4, DNAJB12, DNAJB2, DNAJC17, DNAJC22, DNAJC4, DNAJC5G, DNALI1, DNASE2, DNM1P46, DNMBP-AS1, DNMT3B, DNMT3L, DOCK10 (PMID 27901495)
- DOCK11, DOCK3, DOK4, DOK5, DOK7, DPEP2, DPH1, DPH7, DPM2, DPPA2, DPPA3, DPPA4, DPPA5, DPY19L2, DPY19L2P2, DPY19L2P4, DPYSL4, DPYSL5, DRC1, DRC8, DRD2, DRICH1, DRP2, DSC2, DSCAML1, DSCC1, DSCR8, DSE, DSG1, DSG2, DSP, DTNA, DUOX1, DUOX2, DUSP12, DUSP2, DUSP21, DUSP22, DUSP26, DUSP29, DUSP3, DUSP5, DUSP9, DVL2, DVL3, DYDC1, DYDC2, DYM, DYNLT5, DYRK2, DYSF, DZIP1, E2F2, E2F6, EBF2, EBP, ECE1, ECE2, ECEL1, ECSIT, EDA, EDA2R, EDARADD, EDC4, EDIL3, EDN3, EDNRB, EEF1E1, EEF1G, EEF2K, EFCAB12, CRACR2A, EFCAB8, EFHC2, EFNA2, EFNB1, EGFL6, EGFLAM, EGFR, EGR4, EIF1AY, EIF2AK2, EIF2B3, EIF4B, EIF6, ELANE, ELAVL3, ELAVL4, ELF3, ELF4, ELFN1, ELK4, ELMO1, ELMO3, ELN, ELOA3BP, ELOF1, ELOVL2, ELOVL3, ELOVL4, ELOVL7, ELP6, ELSPBP1, EMB, EMBP1, EMCN, EMILIN2, EMILIN3, EML1, EML4, EMP3, EMX2, EN2, ENDOV, ENHO, ENOSF1, ENOX2, ENPP3, ENTHD1, ENTPD1, ENTPD3, ENTPD4, ENTPD7, ENTPD8, ENTREP1, ENTREP2, EP400, EPB41, EPB41L3, EPG5, EPHA10, EPHA5, EPHA7, EPN1, EPN3, EPO, EPOR, EPS15, EPS8L1, EPSTI1, ERAL1, ERCC6L, ERG, ERGIC1, ERI1, ERICH3, ERICH4, ERLN, ERRFI1, ESD (PMID 27901495)
- ESR1, ESRRB, ESRRG, ESX1, ESYT3, ETFB, ETV2, ETV3, ETV3L, ETV7, EVA1C, EVI5, EVX1, EXD3, EXOC1, EXOC3L1, EXOC3L2, EXOC3L4, EXOC7, EXOG, EXOSC10, EXOSC2, EXPH5, EYA4, EZH1, EZHIP, EZR, F10, F2RL1, F2RL3, F5, F7, F8, FAAH, FAAH2, FABP1, FABP3, FABP7, FABP9, FADS2, RAMAC, PHETA2, FAM110B, FAM110C, SIRAL2, RTL8C, RTL8B, RETREG1, FAM135B, FAM138D, FAM13C, FAM162B, FAM163A, FAM167A-AS1, FAM169A, FAM171B, FAM174B, TOGARAM2, FAM180A, FAM184B, FAM193B, FAM197Y2, GASK1A, FAM199X, ZBED8, FAM20B, FAM218A, FAM222A-AS1, FAM224A, FAM224B, FAM225B, FAM234B, FAM241A, FAM241B, CALHM4, FAM3A, FAM3B, FAM41C, TENT5D, FAM50A, DIPK1B, DIPK1C, FAM76A, SACK1A, SACK1C, FAM86HP, TSLIG3B, FAM9A, FANCD2OS, FARSA, FASTK, FATE1, FAXC, FBLIM1, FBLL1, FBLN7, FBRSL1, FBXL21P, FBXL4, FBXO28, FBXO3, FBXO33, FBXO41, FBXO42, FBXO44, FBXO47, FBXW11, FBXW12, FCER1A, FCER2, FCGR1A, FCGRT, FCHO1, FCN1, FCRL3, FCRL5, FCRLA, FDPS, FDX2, FECH, FEM1B, FER, FER1L4, FER1L5, FERMT3, FEZ2, FEZF2, FFAR1, FFAR2, FFAR3, FFAR4, FGD2, FGD4, FGD5, FGF1, FGF11, FGF13, FGF16, FGF17, FGF2, FGF23, FGF4, FGFBP2, FGR, FHAD1, FHL2, FHL3, FIBCD1, FICD, FILIP1 (PMID 27901495)
- FIRRE, FJX1, FKBP11, FKBP2, FKBPL, FLNA, FLOT1, FLT1, FLT3LG, FMN1, FMN2, FMO4, FMO6P, FMO9P, FN3KRP, FNDC11, FNDC4, FNDC5, FNDC7, FNDC8, FNTA, FOXA2, FOXB2, FOXG1, FOXH1, FOXI2, FOXN3, FOXN3-AS2, FOXP3, FOXRED2, FOXS1, FPR1, FREM3, FREY1, FRG2B, FRG2DP, FRMD1, FRMD4A, FRMD4B, FRMD6, FRMPD4, FRS2, FSD1, FSHR, FSTL5, FTCD, FTH1, FTMT, FTSJ1, FTSJ3, FTX, FUCA1, FUNDC2, FUNDC2P2, FURIN, FXN, FXYD2, FXYD4, FXYD6, FXYD7, FYB1, FYB2, FYCO1, FYN, FYTTD1, G6PC2, G6PC3, GAB3, GABRA1, GABRA3, GABRA5, GABRB1, GABRB2, GABRB3, GABRD, GABRE, GABRG3, GABRP, GABRQ, GADD45GIP1, GAL3ST1, GAL3ST2, GALK2, GALM, GALNT14, GALNT6, GALNTL6, GALP, GALR1, GALR2, GALR3, GANAB, GAREM2, GARIN1B, GARIN2, GARIN5B, GAS2, GATA1, GATA2, GATA4, GATA5, GATAD1, GC, GCC1, GCDH, GCK, GCLM, GCNT2, GCSAML, GDF2, GDF5, GDF7, GDI1, GDNF, GDPD2, GET3, GFI1, GFM1, GFOD3P, GFPT2, GFRA1, GFRA4, GH1, GH2, GHRHR, GHSR, GIMAP1, GIMAP5, GIMAP7, GINS2, GINS4, GIPC1, GJA5, GJB5, GJC1, GJD4, GK, GLB1L2, GLDC, GLIPR2, GLIS1, GLO1, GLOD5, GLRA1, GLRA2, GLRB, GLT1D1, GLT8D2, GLYATL3, GLYCAM1 (PMID 27901495)
- GMCL1, GMFG, GML, GMNN, GMPPA, GNAI2, GNAT1, GNE, GNG13, GNG4, GNL2, GNL3L, GNPAT, GNPTAB, GNRH2, GNS, GOLGA4, GOLGA8B, GOLPH3, GORASP2, GOT1L1, GP1BB, GP5, GP9, GPALPP1, GPATCH2L, GPC4, GPD1, GPD2, GPER1, GPIHBP1, GPKOW, GPLD1, GPR101, GPR119, GPR132, GPR135, GPR137B, GPR156, GPR157, GPR162, GPR179, GPR180, GPR26, GPR3, GPR35, GPR37L1, GPR39, GPR4, GPR50, GPR55, GPR6, GPR61, GPR62, GPR63, GPR68, GPR78, GPR85, GPR88, ADGRV1, GPRASP1, GPRASP2, GPRASP3, GPRC5B, GPRC5C, GPSM3, GPT, GPX5, GRAMD1A, GRAMD2B, GRB7, GREB1, GREM1, GRHL1, GRIA4, GRID2, GRIK4, GRIK5, GRIN2B, GRIP1, GRIPAP1, GRM4, GRM7, GRP, GRPEL1, GRPR, GRTP1, GRXCR1, GSAP, GSC, GSC2, GSDMA, GSDMB, GSG1L, GSPT1, GSPT2, GSTM1, GSTM2, GSTM4, GSTM5, GSX1, GTF2A1, GTF2A1L, GTF2H4, GTF2IRD1, GTF2IRD1P1, GTF3C6, GTPBP4, GTSF1, GUCA1A, GUCA2A, GUCA2B, GUCY2D, GYG1, GYG2, GYPC, GZMA, H19, H2AC1, H2AC14, H2BC1, H2BC12, H2BC3, H2BW1, HABP2, HAMP, HAO1, HAPLN1, HAPLN3, HAPSTR1, HARS2, HAS1, HAVCR1, HBA1, HBA2, HBBP1, HBE1, HBG2, HBM, HCCS, HCG18, HCG27, HCLS1, HCN4, HCRT, HCRTR1, HDAC11, HDAC8, HDAC9, HDGF (PMID 27901495)
- HDX, HECA, HECW1, HECW2, HEG1, HELT, HELZ, HEMK1, HENMT1, HEPACAM2, HEPHL1, HEPN1, HERC1, HES3, HEXA, HEY2, HGC6.3, HGF, HGFAC, HHEX, HHIP, HHLA1, HHLA2, HIC1, HID1, HIF3A, HIGD1A, H4C13, HIVEP3, HJV, HK1, ZNF875, HLA-DMA, HLA-DOA, HLA-DOB, HLA-DPA1, HLA-DPB1, HLA-DQA1, HLA-DQB1, HLA-DQB2, HLA-DRA, HLA-DRB1, HLA-DRB6, HLA-F, HLA-F-AS1, HLTF, HMGA2, HMGB1, HMGB3, HMGCLL1, HMGCS2, HMGN3, HMGXB4, HMOX1, HMOX2, HMX2, HMX3, HNF1A, HNF4A, HNRNPA1P33, HNRNPF, HNRNPH2, HNRNPL, HNRNPUL1, HORMAD2, HOTAIR, HOXA10, HOXA13, HOXA4, HOXA5, HOXB1, HOXB13, HOXB2, HOXB3, HOXB8, HOXB9, HOXB-AS3, HOXC11, HOXC12, HOXC4, HOXD1, HOXD11, HOXD12, HOXD13, HOXD3, HOXD4, HOXD8, HPCA, HPR, HPRT1, HPSE2, HPYR1, HRAS, PLAAT1, HRC, HRH1, HRH2, HROB, HS3ST2, HS3ST3A1, HS3ST3B1, HS3ST5, HS6ST1, HS6ST2, HSBP1L1, HSD17B10, HSD17B2, HSF4, HSPA1B, HSPA2, HSPB7, HSPG2, HTATSF1, HTR1A, HTR1D, HTR1E, HTR1F, HTR2C, HTR3A, HTR3B, HTR3C, HTR3E, HTR4, HTRA3, HTRA4, HUS1, HUWE1, HYDIN, HYLS1, IBA57, IBSP, IBTK, ICA1, ICAM1, ICAM4, ICAM5, ICE1, IDH3G, IDO2, IDS, IER3, IER5, IFITM1, IFITM5, IFNL3, IFRD1, IFT172, IFT52, IFT56, IFT70A (PMID 27901495)
- IGBP1, IGDCC3, IGF2, IGF2BP3, IGFALS, IGFBP3, IGFBP6, IGFBP7, IGFL1, IGLL1, IGSF1, IGSF11, IGSF21, IGSF22, IGSF9B, IKBKG, IKZF1, IKZF2, IL11, IL11RA, IL12B, IL12RB1, IL13RA1, IL13RA2, IL15RA, IL17C, IL17F, IL17RA, IL17RB, IL17REL, IL18, IL19, IL1RAPL1, IL1RAPL2, IL21R, IL22, IL22RA2, IL23A, IL26, IFNL1, IL2RG, IL32, IL34, IL36A, IL4I1, IL5RA, IL6R, IL7, INAVA, INE2, INPP5B, INS, INS-IGF2, INSL5, IP6K3, IQCC, IQCE, IQCF5, IQCN, IQSEC1, IQSEC2, IQUB, IRF4, IRF5, IRF6, IRS4, IRX4, ISM2, ISYNA1, ITCH, ITFG2, ITGA2B, ITGA7, ITGAX, ITGB1BP1, ITGB1BP2, ITGB4, ITGB6, ITIH1, ITIH3, ITIH4, ITIH5, ITIH6, ITLN1, ITM2A, ITM2C, ITPR2, ITPRIP, IVD, IVL, IWS1, IYD, IZUMO2, JAK3, JAM3, JCAD, JMJD1C, JMJD4, JPH3, JTB, KALRN, KBTBD12, KBTBD4, KCNA3, KCNA4, KCNA6, KCNA7, KCNAB2, KCNE4, KCNE5, KCNF1, KCNH1, KCNH4, KCNH5, KCNIP1, KCNIP4, KCNJ1, KCNJ11, KCNJ16, KCNJ3, KCNJ9, KCNK10, KCNK12, KCNK13, KCNK16, KCNK9, KCNMA1, KCNMB3, KCNN1, KCNN3, KCNN4, KCNQ1, KCNQ1DN, KCNQ1OT1, KCNQ2, KCNQ4, KCNQ5, KCNS3, KCNT2, KCNU1, KCP, KCTD1, KCTD11, KCTD12, KCTD17, KCTD19, KDELR1, KDM3B, KDM4A, KDM5B (PMID 27901495)
- KDM5D, KDR, KHDC1, KHDC1L, KHDC4, KHNYN, KIAA0040, KIAA1191, KIAA1210, KIAA1217, KIAA1671, KIF13A, KIF15, KIF17, KIF18B, KIF19, KIF25, KIF26A, KIF3A, KIF5A, KIF6, KIF7, KIFC1, KIFC3, KIR2DL1, KIR2DL4, KIR3DL2, KISS1, KIT, KITLG, KLB, KLC2, KLC3, KLF14, KLF17, KLF8, KLF9, KLHDC1, KLHL1, KLHL10, KLHL13, KLHL14, KLHL28, KLHL34, KLHL35, KLHL8, KLK1, KLK10, KLK11, KLK12, KLK13, KLK14, KLK15, KLK4, KLK5, KLK6, KLK8, KLK9, KLRC1, KLRG2, KNCN, KNSTRN, KPRP, KRABD4, KRABD5, KRAS, KRR1, KRT14, KRT18, KRT19, KRT2, KRT23, KRT26, KRT27, KRT6B, KRT86, KRTAP10-10, KRTAP10-12, KRTAP12-4, KRTAP13-1, KRTAP13-3, KRTAP15-1, KRTAP19-4, KRTAP20-1, KRTAP20-3, KRTAP2-1, KRTAP2-3, KRTAP23-1, KRTAP24-1, KRTAP4-8, KRTAP5-10, KRTAP5-11, KRTAP5-5, KRTAP5-7, KRTAP5-8, KRTAP5-9, KRTAP6-2, KRTDAP, KSR1, KSR2, KTN1, KXD1, KY, L3MBTL3, LACRT, LACTB, LAGE3, LAIR1, LAIR2, LAMA2, LAMA3, LAMA5, LAMB4, LAMP5, LANCL3, LARP1, LARP1B, LARP4, LAS1L, CERS2, LBP, LCA5, LCE1F, LCE2A, LCN1, LCN15, LCN2, LCN6, LCN9, LCP1, LDAH, LDB2, LDB3, LDHC, LDHD, LDLRAD1, LDLRAD2, LDLRAD4, LDLRAP1, LDOC1, LEF1, LEF1-AS1, LEMD3, LFNG, LGALS17A, LGALS2, LGALS3, LGALS7B, LGALS8, LGI1 (PMID 27901495)
- LGI2, LGI3, LGMN, LGR6, LGTN, LHFPL2, LHFPL4, LHX4, LHX8, LHX9, LIG3, LILRA2, LILRA4, LILRB2, LILRB4, LILRB5, LIM2, LIMK2, LIN28A, LIN28B, LIN7A, LINC00028, LINC00051, LINC00092, LINC00159, LINC00161, LINC00173, LINC00298, LINC00301, LINC00305, LINC00336, LINC00469, LINC00471, LINC00472, LINC00479, LINC00486, LINC00488, LINC00494, LINC00574, LINC00588, LINC00592, LINC00593, LINC00597, LINC00626, LINC00654, LINC00710, LINC00908, LINC00917, LINC00923, LINC00926, LINC00934, LINC00942, LINC01018, LINC01140, LINC01142, LINC01278, LINC01312, LINC01512, LINC01551, LINC01558, LINC01587, LINC01591, LINC01600, LINC01622, LINC01777, LINC02145, LINC02209, LINC02418, LINC02593, LINC02685, LINC02731, LINC02817, LINC02860, LINC02870, LINC02897, LINC02903, LINC02909, LINC03147, LINGO3, LINGO4, LITAF, LIX1L, LLGL2, LMAN2L, LMBR1L, LMBRD1, LMO4, LMOD1, LMOD3, LMX1A, LMX1B, LNX1, LONP2, LONRF2, LONRF3, LOXHD1, LOXL1, LOXL4, LPAR4, LPCAT1, LPIN1, LPL, LPP, LRCH1, LRCH2, LRFN5, LRIF1, LRP1B, LRP2, LRP4, LRP8, LRR1, LRRC10B, LRRC15, LRRC23, LRRC26, LRRC3, LRRC34, LRRC36, LRRC37B, LRRC3B, LRRC43, LRRC47, LRRC49, LRRC4C, LRRC71, LRRC75A, LRRC8A, LRRCC1, LRRFIP1, LRRIQ4, LRRN1, LRRN4CL, LRTM2, LRWD1, LSG1, LTBP4, LTF, LUC7L, LUC7L3, LUZP1, LUZP2, LUZP4, LXN, LY6D, LY6E, LY6G5C, LY6G6E, LY6S-AS1, LY75 (PMID 27901495)
- LY86, LY9, LYL1, LYPD1, LYPD3, LYPD6, LYPD8, LYRM2, LYRM9, LYZL1, LYZL4, LZTR1, LZTS3, MAB21L3, MAB21L4, MACF1, MACROH2A1, MAD2L2, MADCAM1, MAFA, MAG, MAGEA1, MAGEA12, MAGEA4, MAGEA5P, MAGEA8, MAGEB10, MAGEB16, MAGEB3, MAGEB6, MAGEC1, MAGEC2, MAGED1, MAGED2, MAGEE1, MAGEE2, MAGEH1, MAGEL2, MAGI2, MAGIX, MAGT1, MAL2, MALAT1, MAMSTR, MAOA, MAOB, MAP1A, MAP1LC3B2, MAP2, MAP2K2, MAP2K3, MAP3K13, MAP3K15, MAP3K20, MAP3K6, MAP4K1, MAP4K4, MAP7D2, MAP7D3, MAP9, MAPK12, MAPK13, MAPK4, MAPK8, MAPK8IP2, MAPKAPK2, MAPRE1, MAPRE2, MARCHF1, MARCHF2, MARCHF8, MARCKSL1, MARCO, MAS1, MAST3, MAST4, MAT1A, MATK, MATN2, MBL1P, MBL2, MBNL1, MBNL2, MBNL3, MC2R, MCC, MCCC1, MCCD1, MCEE, MCEMP1, MCF2, MCMDC2, MCOLN1, MCOLN2, MCOLN3, MCTP1, MCTS1, MDM4, ME1, MEAK7, MECOM, MECP2, MED10, MED18, MED26, MED7, MEDAG, MEFV, MEG3, MEG8, MEGF10, MEGF6, MEGF9, MEI1, MEIOC, MEIS2, MEOX1, MEOX2, MERTK, MESP1, METRN, METTL21EP, METTL23, MFAP1, MFAP2, MFAP5, MFF, MFN2, MFSD1, MFSD2B, MFSD6L, MGA, MGAM2, MGARP, MGAT1, MGAT4C, MGAT5B, MGMT, MGP, MIB2, MICA, MICAL3, MICB, MID1, MID1IP1, MID2, MIER1, MIER2, MINAR1, MINDY3 (PMID 27901495)
- MINDY4, MINPP1, MIOX, MIR1-1, MIR1180, MIR1182, MIR1185-2, MIR1-1HG, MIR1208, MIR122, MIR124-1HG, MIR124-2, MIR1246, MIR1265, MIR127, MIR128-2, MIR1283-2, MIR129-1, MIR129-2, MIR1322, MIR133B, MIR134, MIR136, MIR137, MIR147A, MIR149, MIR181B1, MIR184, MIR190B, MIR193B, MIR1973, MIR200B, MIR202, MIR2052, MIR205HG, MIR206, MIR208B, MIR211, MIR2114, MIR216A, MIR29B1, MIR346, MIR365A, MIR372, MIR375, MIR377, MIR380, MIR383, MIR411, MIR323B, MIR483, MIR485, MIR493, MIR495, MIR496, MIR502, MIR505, MIR506, MIR507, MIR508, MIR517B, MIR518C, MIR518E, MIR519C, MIR522, MIR526B, MIR543, MIR548F3, MIR551B, MIR572, MIR589, MIR591, MIR600, MIR609, MIR620, MIR655, MIR659, MIR670, MIR7-2, MIR7-3, MIR758, MIR759, MIR874, MIR888, MIR889, MIR891A, MIR921, MIR924HG, MIR9-2HG, MIR9-3, MIR9-3HG, MIR942, MIR99AHG, MIRLET7BHG, MIXL1, MRTFA, MKLN1, MKRN1, MLC1, MLN, MLX, MLXIPL, MMD, MMEL1, MMGT1, MMP1, MMP13, MMP15, MMP2, MMP21, MMP23A, MMP26, MMP3, MMRN1, MMRN2, MMS19, MNAT1, MNX1, MOGAT2, MOGAT3, MON1A, MORC2-AS1, MORC4, MORF4L2, WDR83, MORN1, MOSPD1, MOSPD2, MOV10L1, MOXD1, MPIG6B, MPP1, MPP2, MRAP2, MRAS, MRGPRD, MRGPRE, MRGPRG, MRGPRX4, MRM1, MRO, MROH5, MROH7, MROH9, MRPL19, MRPL23, MRPL23-AS1, MRPL34, MRPL44, MRPL48 (PMID 27901495)
- MRPS15, MRPS26, MRPS9, MRTO4, MS4A5, MS4A6A, MSH5, MSL3, MSLN, MSLNL, MSMB, MSRA, MST1R, MSX1, MSX2, MT1DP, MT1G, MT1L, MT2A, MTAP, MTCL3, MTHFD1L, MTHFSD, MTM1, MTMR1, MTMR10, MTMR7, MTMR9, MTOR, MTPAP, MTRF1, MTURN, MUC12, MUC15, MUC17, MUC2, MUC21, MUC6, MUCL3, MX1, MX2, MXRA5, MXRA8, MYADM, MYADML2, MYBPC1, MYEOV, COPS9, MYF5, MYF6, MYH1, MYH10, MYH3, MYH7, MYH7B, MYL10, MYL4, MYL6B, MYLK3, MYO15B, MYO16, MYO1A, MYO1G, MYO3A, MYO5C, MYOC, MYOCD, MYOG, MYOM3, MYOT, MYT1, MYT1L, MZF1, N4BP1, N4BP2L2, N4BP3, NAA10, NAALAD2, NACAD, NAGLU, NALF2, NANOG, NANOGNB, NANOS2, NAP1L2, NAPSA, NAT1, NAT10, NAT16, NAT8, NAT8B, NATD1, NAV1, NAV2, NBEA, NCALD, NCAM1, NCAM2, NCAN, NCCRP1, NCF4, NUCLEOLIN, NCOA4, NCOR2, NCR1, NCR2, NCR3, NCRUPAR, NDFIP1, NDNF, NDP, NDRG2, NDST4, NDUFA13, NDUFB11, NDUFS6, NEBL, NECAP1, NEDD1, NEFH, NEFM, NEIL1, NEIL3, NEK6, NEK9, NENF, NETO2, NEU1, NEU4, NEURL1B, NEURL3, NEUROD1, NEUROD6, NEUROG1, NEUROG2, NEXMIF, NEXN, NFAM1, NFASC, NFAT5, NFATC2, NFE2L3, NFU1, NGB, NGEF, NGLY1, NHLH1, NHLH2, NHLRC1, NHLRC4 (PMID 27901495)
- NHS, NHSL2, NHSL3, NIBAN3, NID2, NIN, NINJ1, NIPAL4, NIPSNAP1, NIPSNAP3B, NIT2, NKAIN3, NKAP, NKAPP1, NKG7, NKPD1, NKRF, NKX2-5, NKX3-1, NKX3-2, NKX6-3, NLGN1, NLGN2, NLGN3, NLGN4Y, NLRP1, NLRP2, NLRP3, NLRP6, NLRP7, NMB, NMBR, NME9, NMI, NMNAT3, NMU, NMUR1, NNMT, NOD2, NODAL, NOL10, NOL12, NONO, NOS3, NOTO, NOVA1, NOX3, NOX4, NPC1, NPEPL1, NPEPPS, NPFFR1, NPHS2, NPM3, NPNT, NPR1, NPS, NPY, NPY5R, NR0B1, NR0B2, NR1D2, NR1H4, NR2C1, NR2E3, NR2F1-AS1, NRAD1, NRCAM, NRDE2, NRG3, NRIP3, NRK, NRN1, NRSN1, NRTN, NRXN3, NSD1, NSDHL, NT5C1A, NT5C3A, NT5M, NTF3, NTM, NTMT2, NTNG1, NTS, NUAK1, NUBPL, NUDC, NUDT10, NUDT11, NUDT4, NUDT9P1, NUGGC, NUP210, NUP214, NUP62, NUP93, NUPR1, NWD1, NWD2, NXF4, NXPH1, NXPH2, NXPH3, NXT2, NYAP1, NYAP2, OAF, OAS1, OAS2, OAZ1, OBSCN, OBSL1, OCA2, OCLN, OCRL, OCSTAMP, ODAD1, ODAD2, OGDHL, OGFOD3, OGT, OLFM1, OLFM3, OLFML1, OLFML3, OLIG1, OLIG2, OLIG3, OMP, OPA1, OPCML, OPHN1, OPN3, OPRD1, OR10A5, OR10H2, OR10H5, OR10X1, OR11A1, OR13A1, OR14A16, OR1A2, OR1F2P, OR1I1, OR2A2, OR2AG1, OR2B11, OR2B2 (PMID 27901495)
- OR2C1, OR2C3, OR2D2, OR2G2, OR2L13, OR2M3, OR2M5, OR2T1, OR2T11, OR2T3, OR2T6, OR2Z1, OR3A2, OR3A4P, OR4A15, OR4B1, OR4D1, OR4D6, OR4F15, OR4F6, OR4N5, OR51A2, OR51B2, OR51B5, OR51I1, OR51Q1, OR51S1, OR51T1, OR52B4, OR52E8, OR52J3, OR52N1, OR52R1, OR52W1, OR56A4, OR5A2, OR5AU1, OR5D16, OR5H1, OR5I1, OR5M1, OR6B1, OR6B2, OR6C1, OR6C68, OR6K3, OR6M1, OR6T1, OR6V1, OR7A5, OR7C2, OR7E37P, OR8A1, OR8B8, OR8D2, OR8D4, OR8H2, OR8H3, OR8J3, OR8S1, OR9Q2, OS9, OSBP, OSBP2, OSBPL5, OSBPL6, OSBPL7, OSCP1, OSR2, OTOA, OTOF, OTOL1, OTOP3, OTP, OTUB1, OTUD6A, OTX2, OVCH1, OVGP1, OXLD1, OXR1, OXT, OXTR, P2RX2, P2RX7, P2RY10, P2RY2, P2RY4, P2RY6, PABIR2, PABIR3, PABPN1L, PACRG, PACRG-AS1, PACS2, PACSIN2, PACSIN3, PADI4, PADI6, PAFAH1B1, PAFAH2, PAG1, PAGE2B, PAGE3, PAGE5, PAH, PAK3, PAK5, PALD1, PALM, PALM3, PAM, PAMR1, PANK3, PANX3, PAPOLB, PAPPA, PAPPA2, PAQR3, PAQR4, PAQR7, PAQR8, PAQR9, PARD6B, PARN, PARP6, PATE1, PATE3, PATE4, PATL2, PAX1, PAX2, PAX3, PAX4, PAX5, PAX6, PAX9, PBDC1, PBXIP1, PCBP3, PCDH10, PCDH17, PCDH19, PCDH8, PCDHB1, PCDHB10, PCDHB11, PCDHB14, PCDHB17P, PCDHB18P (PMID 27901495)
- PCDHB2, PCDHB4, PCDHB6, PCDHB7, PCDHB8, PCDHB9, PCDHGA1, PCDHGA4, PCK1, PCK2, PCNX2, PCOLCE, PCOTH, PCP2, PCP4L1, PCSK1, PCSK2, PCSK9, PCYT1B, PCYT2, PDCD1, PDCD4-AS1, PDE12, PDE1A, PDE1B, PDE2A, PDE4B, PDE4C, PDE6B, PDE6C, PDE6G, PDE7B, PDE8B, PDGFB, PDGFD, PDHA1, PDHX, PDIA5, PDK3, PDPN, PDX1, PDYN, PDZD11, PDZD2, PDZD4, PDZD9, PDZK1IP1, PDZRN4, PEBP4, PEG3, PENK, PEPD, PERM1, PES1, PET117, PEX10, PEX19, PEX6, PF4, PFDN6, PFN3, PGAM1, PGAM2, PGC, PGCKA1, CPQ, PGK1, PGK2, PGLYRP4, PGM1, PGPEP1, PGRMC1, PHACTR1, PHACTR2, PHACTR3, PHACTR4, PHAF1, PHB2, PHF13, PHF19, PHF20, PHF6, PHF8, PHGDH, PHKA1, PHKA2, PHKA2-AS1, PHLDB2, PHOSPHO1, PHPT1, PI15, PI3, PICSAR, PIGA, PIGV, PIK3CD-AS1, PIK3R6, PILRA, PIM2, PIM3, PIN4, PIP, PIP4K2A, PIP4K2B, PIP5K1A, PIPOX, PITPNA, PITPNM3, PITX2, PIWIL1, PJA1, PKD1L2, PKMYT1, PKN1, PKP3, PLA2G1B, PLA2G2A, PLA2G2C, PLA2G2E, PLA2G3, PLA2G4C, PLA2G4D, PLA2G4E, PLA2G7, PLAC9, PLAGL1, PLB1, PLBD1, PLCD1, PLCE1, PLD1, PLD4, PLEKHA6, PLEKHB1, PLEKHF1, PLEKHG5, PLEKHG6, PLEKHG7, PLEKHH2, PLEKHM1P1, PLEKHM3, PLEKHN1, PLIN4, PLP1, PLP2, PLPP2, PLPP3, PLPP4, PLPP7, PLPPR4 (PMID 27901495)
- PLS3, PLSCR3, PLSCR4, PLTP, PLVAP, PLXNB1, PLXNB3, PMFBP1, PMPCB, PNKD, PNLIP, PNMA3, PNMA8A, PNMA8B, PNOC, PNPLA1, PNPLA4, PNPLA5, POC5, POLA1, POLR2D, POLR3B, POLR3GL, POM121L2, POMC, PON1, PON2, PON3, POPDC2, PORCN, POTEA, POTEF, POU2AF1, POU2AF2, POU2F2, POU2F3, POU3F1, POU3F4, POU4F2, PPA2, PPARA, PPARD, PPCS, PPDPFL, PPFIA2, PPIAP80, PPIE, PPIEL, PPIF, PPM1F, PPM1G, PPP1CC, PPP1R13B, PPP1R16B, PPP1R2, PPP1R2P1, PPP1R3B, PPP1R3F, PPP1R9A, PPP2CA, PPP2R2B, PPP2R5A, PPP3R2, PPP4R3C, PPT1, PPT2, PRAF2, PRAME, PRAME-AS, PRAP1, PRB3, PRDM10-DT, PRDM11, PRDM16, PRDM2, PRDM5, PRDM6, PRDM7, PRDM8, PRDM9, PRDX4, PRELID2, PRG4, PRICKLE1, PRICKLE2, PRKACA, PRKAR2B, CAVIN3, PRKCH, PRKCZ, PRKD2, PRKY, PRLHR, PRM3, PRMT8, PRND, PRNT, PROCR, PROK2, PROKR1, PROKR2, PROM1, PROX2, PROZ, PRPF3, PRPF40B, PRPS1, PRPS2, PRPSAP1, PRR15L, PRR18, PRR23B, PRR23C, PRR25, PRRG1, PRRG2, PRRG3, PRRT3, PRRX1, PRSS1, PRSS23, PRSS30P, PRSS35, PRSS38, PRSS41, PRSS50, PRSS55, PRSS57, PRSS8, PRTN3, PRX, PSCA, PSD3, PSG4, PSKH1, PSMA8, PSMB11, PSMC3, PSMD10, PSMD14, PSORS1C3, PSTK, PSTPIP2, PTCHD1, PTDSS2, PTF1A, PTGER1, PTGER2, PTGER3, PTGIS (PMID 27901495)
- PTH, PTH2, PTK2B, PTN, PTPRN2, PTPRR, PTTG1IP, PURG, PVALB, PXDN, PXDNL, PYCR2, PYGL, PYGO1, PYROXD1, QDPR, QSOX1, R3HCC1, R3HCC1L, RAB11FIP4, RAB12, RAB15, RAB17, RAB22A, RAB31, RAB37, RAB39B, RAB3B, RAB40A, RAB41, RAB42, RAB4A, RAB5A, RAB5IF, RAB6B, RAB6D, RAB9B, RABGAP1L, RACGAP1, RAD21L1, RAD50, RADX, RAET1G, RAF1, RAI14, RAI2, RALGAPA2, RALGPS2, RAMP3, RAN, RAP1A, RAP1GAP, RAP1GAP2, RAP2C, RAPGEF5, RARRES2, RASAL3, RASGEF1B, RASGEF1C, RASGRP1, RASGRP4, RASIP1, RASL11B, RASSF10, RASSF5, RASSF9, RAX2, RB1, RBAKDN, RBL2, RBM12B-AS1, RBM28, RBM3, RBM33, RBM38, RBM43, RBM44, RBM47, RBMX, RBMX2, RBMXL3, RBMY1F, RBP1, RBP2, RBP4, RBP7, RCAN2, RCC2, RCOR2, RDH13, RDH14, RDM1, RDX, REEP1, REG3G, RELB, RELN, REM1, REM2, RENBP, REPS2, RER1, REST, RET, RETNLB, REX1BD, RFC3, RFESD, RFFL, RFLNA, RFPL1S, RFPL2, RFPL3S, COP1, RFX2, RFX4, RFX8, RGMA, RGPD8, RGS10, RGS13, RGS14, RGS5, RGS7, RHBDD2, RHBDL2, RHEB, RHOB, RHOBTB1, RHOBTB2, RHOT2, RIC8B, RIMBP2, RIMS1, RIN1, RINT1, RIOK2, RIPK3, RLF, RLIG1, RLIM, RLN2, RLN3, RMI2, RMST, RNASE1, RNASE9, RNASEH2A, RND3, RNF111 (PMID 27901495)
- RNF112, RNF113A, RNF114, RNF126P1, RNF128, RNF144A, RNF149, RNF183, RNF186, RNF208, RNF220, RNF222, RNF39, RNF5, ROBO1, ROBO2, ROBO4, ROCK2, ROPN1, ROPN1B, RORC, RP1, RP1L1, RP2, RPGR, RPH3A, RPH3AL, RPL10, RPL13AP17, RPL31P11, RPL36A, RPL39, RPL8, RPP14, RPP21, RPRM, RPS15, RPS4X, RPS4Y1, RPS4Y2, RPS6KA2, RPS6KA3, RPS6KA6, RRAGB, RRAS2, RREB1, RRM2, RSAD1, RSAD2, RSKR, RSPO2, RSPO4, RSU1P2, RTBDN, RTL1, RTL8A, RTP1, RTP5, RTRAF, RUNDC1, RUNX3, RUSC1, RWDD3, RXFP4, RXRG, RYR1, RYR2, S100A12, S100A16, S100A4, S100A5, S100A7A, S100A8, S100A9, S100B, S100Z, SAE1, SAMD9, SASH3, SATB1, SAXO1, SAXO4, SAXO5, SCAMP5, SCAND3, SCARNA16, SCART1, SCFD2, SCG3, SCGB1B2P, SCGB1D2, SCGB1D4, SCGB3A2, SCHIP1, SCML2, SCML4, SCN1B, SCNN1B, SCNN1D, SCRN1, SCTR, SCUBE3, SDC1, SDCBP2, SDHAP2, SDHB, SDHC, SDK1, SDK2, SDR16C5, SDR16C6P, SDR42E1, SEC14L3, SEC14L4, SECTM1, SELE, SELENBP1, SELENOH, SELL, SELP, SEMA3B, SEMA4B, SEMA4F, SEMA6B, SEMA7A, SENP5, SENP7, SEPHS1P1, SELENON, SEPSECS, SEPTIN6, SEPTIN8, SEPTIN9, SERINC2, SERPINA10, SERPINA4, SERPINA6, SERPINA9, SERPINB3, SERPINB8, SERPINB9, SERPINF1, SERPING1, SERTM1, SEZ6, SF3B5, SF3B6, SFMBT2, SFRP1, SFRP2 (PMID 27901495)
- SFRP4, SFRP5, SFT2D2, SFTA1P, SFTA2, SFTA3, SFTPA1, SFTPC, SFXN3, SFXN4, SGCE, SGCZ, SGIP1, SGK1, SGK2, SGK3, SGO2, SGPP2, SH2D1A, SH2D1B, SH2D3C, SH2D4A, SH2D4B, SH2D6, SH2D7, SH3BP2, SH3BP4, MNMIP1, SH3GL2, SH3KBP1, SH3RF1, SHANK1, SHANK3, SHC3, SHCBP1L, SHD, SHF, SEM1, SHISA2, SHISA3, SHISA4, SHISA7, SHISAL2A, SHOX2, SHROOM1, SHROOM2, SHROOM3, SIAH3, SIGIRR, SIGLEC10, SIGLEC16, SIGLEC17P, SIGLEC9, SIL1, SILC1, SIM2, SIRPA, SIRPB1, SIRPB2, SKAP1, SKINT1L, SLA2, SLAMF1, SLC10A2, SLC10A6, SLC12A1, SLC12A5, SLC12A7, SLC12A8, SLC13A3, SLC13A4, SLC14A1, SLC15A2, SLC15A3, SLC15A5, SLC16A1, SLC16A11, SLC16A2, SLC16A3, SLC17A2, SLC17A3, SLC17A4, SLC17A8, SLC17A9, SLC18A1, SLC18A3, SLC19A1, SLC1A3, SLC1A5, SLC1A6, SLC22A1, SLC22A17, SLC22A2, SLC22A20P, SLC22A24, SLC22A6, SLC22A8, SLC22A9, SLC23A1, SLC24A1, SLC24A3, SLC24A4, SLC25A14, SLC25A18, SLC25A2, SLC25A22, SLC25A31, SLC25A37, SLC25A43, SLC25A48, SLC25A48-AS1, SLC25A51P4, SLC25A53, SLC26A10P, SLC26A4-AS1, SLC26A5, SLC27A2, SLC27A6, SLC29A4, SLC2A1, SLC2A2, SLC2A5, SLC2A7, SLC2A9, SLC30A1, SLC30A10, SLC30A2, SLC30A8, SLC35A2, SLC35C1, SLC35D1, SLC35D4, SLC35E3, SLC35F1, SLC35F3, SLC35F4, SLC35G2, SLC36A2, SLC37A2, SLC37A4, SLC38A1, SLC38A10, SLC38A2, SLC38A4, SLC38A5, SLC38A8, SLC39A10, SLC39A4, SLC39A7, SLC39A8 (PMID 27901495)

Compound: Benzo(a)pyrene (MeSH D001564)
